Pathway figure: Alcohol-associated liver disease is associated with increased hepatic ceramide kinase expression
Paper: Ceramide kinase suppresses ferroptosis and protects against alcohol-associated liver disease through the p38 MAPK–HSPB1 pathway. Ye Tao, et al. Hepatol Commun. 2025 Jul;9(7). PMC12180823, F7
Text mining of the figure suggests these Homo sapiens genes: CERK, MAPK1, MAPK3, MAPK11, MAPK12, MAPK13, MAPK14, MAPK8, MAPK9, MAPK10, CRK, AIMP2, GRAP2, AHSA1, POLDIP2, HSPB1

Caption: Alcohol-associated liver disease is associated with increased hepatic ceramide kinase expression. Ceramide kinase attenuates alcoholic liver disease by suppressing oxidative stress and ferroptosis via the p38 MAPK/HSPB1 pathway. Abbreviations: CERK, ceramide kinase; NIAAA, National Institute on Alcohol Abuse and Alcoholism
